One subsystem of Curated model of A. baumannii ATCC 19606 (BioModels MODEL2406250008), a genome-scale metabolic model of Acinetobacter baumannii ATCC 19606 = CIP 70.34 = JCM 6841: 2 reactions and 2 genes.

- L-Aspartate => beta-Alanine + CO2 in the cytoplasm. L-Aspartate 1-carboxy-lyase (beta-alanine-forming) (EC 4.1.1.11, 4.1.1.15), encoded by PROKKA_00369.
- (R)-Pantoate + beta-Alanine + ATP => AMP + Diphosphate + Pantothenate in the cytoplasm. (R)-Pantoate:beta-alanine ligase (AMP-forming) (EC 6.3.2.1), encoded by PROKKA_00556.

Genes: PROKKA_00369, PROKKA_00556

Subsystem: beta-Alanine metabolism; rn00770 Pantothenate and CoA biosynthesis; rn01100 Metabolic pathways; rn01110 Biosynthesis of secondary metabolites